6-hydroxychrysene
Poeciliopsis lucida, Comparative Toxicogenomics Database, MeSH C087203

6-hydroxychrysene analog results in increased expression of protein:
- CYP1A1 (PMID 11979591)
